3,4,5,3',4'-pentachlorobiphenyl (part 2 of 2)
Rattus norvegicus, Comparative Toxicogenomics Database, MeSH C023035

- [3,4,5,3',4'-pentachlorobiphenyl co-treated with 2,4,5,2',4',5'-hexachlorobiphenyl] results in decreased expression of CPA1 mRNA (PMID 16984957)
- [3,4,5,3',4'-pentachlorobiphenyl co-treated with 3,4,5,3',4',5'-hexachlorobiphenyl co-treated with Dibenzofurans, Polychlorinated co-treated with Polychlorinated Dibenzodioxins] results in increased expression of CPN2 mRNA (PMID 30744511)
- 3,4,5,3',4'-pentachlorobiphenyl results in decreased phosphorylation of and results in decreased activity of CREB1 protein (PMID 29474705)
- [3,4,5,3',4'-pentachlorobiphenyl co-treated with 2,4,5,2',4',5'-hexachlorobiphenyl] results in decreased expression of CXCL13 mRNA (PMID 16984957)
- 1-(5-Isoquinolinesulfonyl)-2-Methylpiperazine inhibits the reaction [3,4,5,3',4'-pentachlorobiphenyl results in increased expression of CYP1A1 protein] (PMID 16081525)
- [2,4,5,2',4',5'-hexachlorobiphenyl co-treated with 3,4,5,3',4'-pentachlorobiphenyl] results in increased activity of CYP1A1 protein (PMID 16835634)
- 2-methyl-2H-pyrazole-3-carboxylic acid (2-methyl-4-o-tolylazophenyl)amide inhibits the reaction [3,4,5,3',4'-pentachlorobiphenyl results in increased expression of CYP1A1 mRNA] (PMID 26396156)
- [3,4,5,3',4'-pentachlorobiphenyl co-treated with 2,3',4,4',5-pentachlorobiphenyl] results in increased activity of CYP1A1 protein (PMID 17342196)
- [3,4,5,3',4'-pentachlorobiphenyl co-treated with 2,4,5,2',4',5'-hexachlorobiphenyl] results in increased activity of CYP1A1 protein (PMID 17160104)
- [3,4,5,3',4'-pentachlorobiphenyl co-treated with 2,4,5,2',4',5'-hexachlorobiphenyl] results in increased expression of CYP1A1 protein (PMID 15223772)
- [3,4,5,3',4'-pentachlorobiphenyl co-treated with 3,4,5,3',4',5'-hexachlorobiphenyl co-treated with Dibenzofurans, Polychlorinated co-treated with Polychlorinated Dibenzodioxins] results in increased expression of CYP1A1 mRNA (PMID 30744511)
- Selenic Acid deficiency promotes the reaction [3,4,5,3',4'-pentachlorobiphenyl results in increased expression of CYP1A1 mRNA] (PMID 23644946)
- Selenic Acid promotes the reaction [3,4,5,3',4'-pentachlorobiphenyl results in increased expression of CYP1A1 mRNA] (PMID 23644946)
- [Tetrachlorodibenzodioxin co-treated with 2,3,4,7,8-pentachlorodibenzofuran co-treated with 3,4,5,3',4'-pentachlorobiphenyl] results in increased activity of CYP1A1 protein (PMID 17342195)
- [2,4,5,2',4',5'-hexachlorobiphenyl co-treated with 3,4,5,3',4'-pentachlorobiphenyl] results in increased activity of CYP1A2 protein (PMID 16835634)
- [3,4,5,3',4'-pentachlorobiphenyl co-treated with 2,3',4,4',5-pentachlorobiphenyl] results in increased activity of CYP1A2 protein (PMID 17342196)
- [3,4,5,3',4'-pentachlorobiphenyl co-treated with 2,4,5,2',4',5'-hexachlorobiphenyl] results in increased activity of CYP1A2 protein (PMID 17160104)
- 3,4,5,3',4'-pentachlorobiphenyl inhibits the reaction [CYP1A2 protein results in decreased methylation of 7-methoxyresorufin] (PMID 12635099)
- [Tetrachlorodibenzodioxin co-treated with 2,3,4,7,8-pentachlorodibenzofuran co-treated with 3,4,5,3',4'-pentachlorobiphenyl] results in increased activity of CYP1A2 protein (PMID 17342195)
- TNF protein promotes the reaction [3,4,5,3',4'-pentachlorobiphenyl results in increased expression of CYP1B1 protein] (PMID 17557910)
- [3,4,5,3',4'-pentachlorobiphenyl co-treated with 2,3',4,4',5-pentachlorobiphenyl] results in increased activity of CYP2B1 protein (PMID 17342196)
- [3,4,5,3',4'-pentachlorobiphenyl co-treated with 2,4,5,2',4',5'-hexachlorobiphenyl] results in increased activity of CYP2B1 protein (PMID 17160104)
- [3,4,5,3',4'-pentachlorobiphenyl co-treated with 2,4,5,2',4',5'-hexachlorobiphenyl] results in increased expression of CYP2B1 mRNA (PMID 25530946)
- CYP2B1 protein results in increased susceptibility to 3,4,5,3',4'-pentachlorobiphenyl (PMID 10640525)
- [3,4,5,3',4'-pentachlorobiphenyl co-treated with 2,4,5,2',4',5'-hexachlorobiphenyl] results in increased expression of CYP2B2 mRNA (PMID 25530946)
- [3,4,5,3',4'-pentachlorobiphenyl co-treated with 2,4,5,2',4',5'-hexachlorobiphenyl] results in decreased expression of CYP2J9 mRNA (PMID 16984957)
- [3,4,5,3',4'-pentachlorobiphenyl co-treated with 2,4,5,2',4',5'-hexachlorobiphenyl] results in decreased expression of CYP3A13 mRNA (PMID 16984957)
- [3,4,5,3',4'-pentachlorobiphenyl co-treated with 3,4,5,3',4',5'-hexachlorobiphenyl co-treated with Dibenzofurans, Polychlorinated co-treated with Polychlorinated Dibenzodioxins] results in increased expression of CYP4A2 mRNA (PMID 30744511)
- [3,4,5,3',4'-pentachlorobiphenyl co-treated with 2,4,5,2',4',5'-hexachlorobiphenyl] results in decreased expression of DUSP6 mRNA (PMID 16984957)
- [3,4,5,3',4'-pentachlorobiphenyl co-treated with 3,4,5,3',4',5'-hexachlorobiphenyl co-treated with Dibenzofurans, Polychlorinated co-treated with Polychlorinated Dibenzodioxins] results in increased expression of ESM1 mRNA (PMID 30744511)
- [3,4,5,3',4'-pentachlorobiphenyl co-treated with 3,4,5,3',4',5'-hexachlorobiphenyl co-treated with Dibenzofurans, Polychlorinated co-treated with Polychlorinated Dibenzodioxins] results in decreased expression of FAM13A mRNA (PMID 30744511)
- [3,4,5,3',4'-pentachlorobiphenyl co-treated with 2,4,5,2',4',5'-hexachlorobiphenyl] results in decreased expression of FDX1 mRNA (PMID 16984957)
- [3,4,5,3',4'-pentachlorobiphenyl co-treated with 2,4,5,2',4',5'-hexachlorobiphenyl] results in decreased expression of FMO1 mRNA (PMID 16984957)
- [2,2',3',4,4',5-hexachlorobiphenyl co-treated with 2,4,5,2',4',5'-hexachlorobiphenyl co-treated with PCB 180 co-treated with 3,4,5,3',4'-pentachlorobiphenyl] results in decreased expression of GH1 mRNA (PMID 19327374)
- [3,4,5,3',4'-pentachlorobiphenyl co-treated with 2,4,5,2',4',5'-hexachlorobiphenyl] results in decreased expression of GLS2 mRNA (PMID 16984957)
- [3,4,5,3',4'-pentachlorobiphenyl co-treated with 3,4,5,3',4',5'-hexachlorobiphenyl co-treated with Dibenzofurans, Polychlorinated co-treated with Polychlorinated Dibenzodioxins] results in decreased expression of GNG13 mRNA (PMID 30744511)
- [3,4,5,3',4'-pentachlorobiphenyl co-treated with 2,4,5,2',4',5'-hexachlorobiphenyl] results in decreased expression of HACL1 mRNA (PMID 16984957)
- [3,4,5,3',4'-pentachlorobiphenyl co-treated with 2,4,5,2',4',5'-hexachlorobiphenyl] results in decreased expression of HAL mRNA (PMID 16984957)
- [3,4,5,3',4'-pentachlorobiphenyl co-treated with 3,4,5,3',4',5'-hexachlorobiphenyl co-treated with Dibenzofurans, Polychlorinated co-treated with Polychlorinated Dibenzodioxins] results in increased expression of HAMP mRNA (PMID 30744511)
- [3,4,5,3',4'-pentachlorobiphenyl co-treated with 3,4,5,3',4',5'-hexachlorobiphenyl co-treated with Dibenzofurans, Polychlorinated co-treated with Polychlorinated Dibenzodioxins] results in decreased expression of HBA-A3 mRNA (PMID 30744511)
- [3,4,5,3',4'-pentachlorobiphenyl co-treated with 2,4,5,2',4',5'-hexachlorobiphenyl] results in decreased expression of HPD mRNA (PMID 16984957)
- [3,4,5,3',4'-pentachlorobiphenyl co-treated with 3,4,5,3',4',5'-hexachlorobiphenyl co-treated with Dibenzofurans, Polychlorinated co-treated with Polychlorinated Dibenzodioxins] results in increased expression of HRASLS mRNA (PMID 30744511)
- [3,4,5,3',4'-pentachlorobiphenyl co-treated with 2,4,5,2',4',5'-hexachlorobiphenyl] results in decreased expression of IDH2 mRNA (PMID 16984957)
- [2,2',3',4,4',5-hexachlorobiphenyl co-treated with 2,4,5,2',4',5'-hexachlorobiphenyl co-treated with PCB 180 co-treated with 3,4,5,3',4'-pentachlorobiphenyl] results in increased expression of IGF1 protein (PMID 19327374)
- [3,4,5,3',4'-pentachlorobiphenyl co-treated with 2,4,5,2',4',5'-hexachlorobiphenyl] results in decreased expression of IL33 mRNA (PMID 16984957)
- [3,4,5,3',4'-pentachlorobiphenyl co-treated with 2,4,5,2',4',5'-hexachlorobiphenyl] results in decreased expression of ITGA7 mRNA (PMID 16984957)
- [3,4,5,3',4'-pentachlorobiphenyl co-treated with 2,4,5,2',4',5'-hexachlorobiphenyl] results in decreased expression of L3HYPDH mRNA (PMID 16984957)
- [3,4,5,3',4'-pentachlorobiphenyl co-treated with 2,4,5,2',4',5'-hexachlorobiphenyl] results in decreased expression of MGST3 mRNA (PMID 16984957)
- [3,4,5,3',4'-pentachlorobiphenyl co-treated with 2,4,5,2',4',5'-hexachlorobiphenyl] results in decreased expression of NAMPT mRNA (PMID 16984957)
- [3,4,5,3',4'-pentachlorobiphenyl co-treated with 3,4,5,3',4',5'-hexachlorobiphenyl co-treated with Dibenzofurans, Polychlorinated co-treated with Polychlorinated Dibenzodioxins] results in increased expression of NAT8 mRNA (PMID 30744511)
- [3,4,5,3',4'-pentachlorobiphenyl co-treated with 3,4,5,3',4',5'-hexachlorobiphenyl co-treated with Dibenzofurans, Polychlorinated co-treated with Polychlorinated Dibenzodioxins] results in increased expression of NAT8F2 mRNA (PMID 30744511)
- [3,4,5,3',4'-pentachlorobiphenyl co-treated with 2,4,5,2',4',5'-hexachlorobiphenyl] results in decreased expression of NTF3 mRNA (PMID 16984957)
- 2-methyl-2H-pyrazole-3-carboxylic acid (2-methyl-4-o-tolylazophenyl)amide inhibits the reaction [3,4,5,3',4'-pentachlorobiphenyl results in decreased expression of PCK1 mRNA] (PMID 26396156)
- [3,4,5,3',4'-pentachlorobiphenyl co-treated with 2,4,5,2',4',5'-hexachlorobiphenyl] results in decreased expression of PDP2 mRNA (PMID 16984957)
- [3,4,5,3',4'-pentachlorobiphenyl co-treated with 3,4,5,3',4',5'-hexachlorobiphenyl co-treated with Dibenzofurans, Polychlorinated co-treated with Polychlorinated Dibenzodioxins] results in decreased expression of PGPEP1 mRNA (PMID 30744511)
- [3,4,5,3',4'-pentachlorobiphenyl co-treated with 2,4,5,2',4',5'-hexachlorobiphenyl] results in decreased expression of PLIN2 mRNA (PMID 16984957)
- 3,4,5,3',4'-pentachlorobiphenyl results in increased expression of and results in increased activity of PON1 protein (PMID 23644946)
- Acetylcysteine affects the reaction [3,4,5,3',4'-pentachlorobiphenyl results in increased activity of PON1 protein] (PMID 23644946)
- Selenic Acid deficiency inhibits the reaction [3,4,5,3',4'-pentachlorobiphenyl results in increased expression of PON1 mRNA] (PMID 23644946)
- Selenic Acid deficiency promotes the reaction [3,4,5,3',4'-pentachlorobiphenyl results in increased activity of PON1 protein] (PMID 23644946)
- Selenic Acid inhibits the reaction [3,4,5,3',4'-pentachlorobiphenyl results in increased expression of PON1 mRNA] (PMID 23644946)
- [3,4,5,3',4'-pentachlorobiphenyl co-treated with 2,4,5,2',4',5'-hexachlorobiphenyl] results in decreased expression of PPP2R2B mRNA (PMID 16984957)
- 3,4,5,3',4'-pentachlorobiphenyl results in decreased phosphorylation of and results in decreased activity of PRKAA1 protein (PMID 29474705)
- 3,4,5,3',4'-pentachlorobiphenyl results in decreased phosphorylation of and results in decreased activity of PRKAA2 protein (PMID 29474705)
- [3,4,5,3',4'-pentachlorobiphenyl co-treated with 3,4,5,3',4',5'-hexachlorobiphenyl co-treated with Dibenzofurans, Polychlorinated co-treated with Polychlorinated Dibenzodioxins] results in increased expression of RGS4 mRNA (PMID 30744511)
- [3,4,5,3',4'-pentachlorobiphenyl co-treated with 2,4,5,2',4',5'-hexachlorobiphenyl] results in decreased expression of SERPINA7 mRNA (PMID 16984957)
- [3,4,5,3',4'-pentachlorobiphenyl co-treated with 2,4,5,2',4',5'-hexachlorobiphenyl] results in decreased expression of SLC13A3 mRNA (PMID 16984957)
- [3,4,5,3',4'-pentachlorobiphenyl co-treated with 3,4,5,3',4',5'-hexachlorobiphenyl co-treated with Dibenzofurans, Polychlorinated co-treated with Polychlorinated Dibenzodioxins] results in increased expression of SLC35C2 mRNA (PMID 30744511)
- [3,4,5,3',4'-pentachlorobiphenyl co-treated with 2,4,5,2',4',5'-hexachlorobiphenyl] results in decreased expression of SLC6A6 mRNA (PMID 16984957)
- [3,4,5,3',4'-pentachlorobiphenyl co-treated with 2,4,5,2',4',5'-hexachlorobiphenyl] results in decreased expression of SLCO1A4 mRNA (PMID 16984957)
- [3,4,5,3',4'-pentachlorobiphenyl co-treated with 2,2',3',4,4',5-hexachlorobiphenyl co-treated with 2,4,5,2',4',5'-hexachlorobiphenyl co-treated with PCB 180] affects the expression of SRD5A1 protein (PMID 19464308)
- [3,4,5,3',4'-pentachlorobiphenyl co-treated with 2,4,5,2',4',5'-hexachlorobiphenyl] results in decreased expression of SRD5A1 mRNA (PMID 16984957)
- [3,4,5,3',4'-pentachlorobiphenyl co-treated with 2,2',3',4,4',5-hexachlorobiphenyl co-treated with 2,4,5,2',4',5'-hexachlorobiphenyl co-treated with PCB 180] affects the expression of SRD5A2 protein (PMID 19464308)
- [2,2',3',4,4',5-hexachlorobiphenyl co-treated with 2,4,5,2',4',5'-hexachlorobiphenyl co-treated with PCB 180 co-treated with 3,4,5,3',4'-pentachlorobiphenyl] results in increased expression of SST mRNA (PMID 19327374)
- [3,4,5,3',4'-pentachlorobiphenyl co-treated with 3,4,5,3',4',5'-hexachlorobiphenyl co-treated with Dibenzofurans, Polychlorinated co-treated with Polychlorinated Dibenzodioxins] results in decreased expression of TMEM150C mRNA (PMID 30744511)
- [3,4,5,3',4'-pentachlorobiphenyl co-treated with 3,4,5,3',4',5'-hexachlorobiphenyl co-treated with Dibenzofurans, Polychlorinated co-treated with Polychlorinated Dibenzodioxins] results in decreased expression of TPT1 mRNA (PMID 30744511)
- [3,4,5,3',4'-pentachlorobiphenyl co-treated with 2,4,5,2',4',5'-hexachlorobiphenyl] results in decreased expression of TSC22D1 mRNA (PMID 16984957)
- [3,4,5,3',4'-pentachlorobiphenyl co-treated with 3,4,5,3',4',5'-hexachlorobiphenyl co-treated with Dibenzofurans, Polychlorinated co-treated with Polychlorinated Dibenzodioxins] results in decreased expression of UGT2B mRNA (PMID 30744511)

Effects on cell and tissue processes:
- 3,4,5,3',4'-pentachlorobiphenyl affects adult feeding behavior (PMID 31820026)
- 3,4,5,3',4'-pentachlorobiphenyl results in decreased bone morphogenesis, in Tibia (PMID 32119087)
- AHR gene mutant form inhibits the reaction [3,4,5,3',4'-pentachlorobiphenyl results in decreased bone morphogenesis], in Tibia (PMID 32119087)
- 3,4,5,3',4'-pentachlorobiphenyl affects bone remodeling, in Bone and Bones, Tibia (PMID 31820026)
- 3,4,5,3',4'-pentachlorobiphenyl affects cell adhesion, in Liver, Cell Line (PMID 23196670)
- 3,4,5,3',4'-pentachlorobiphenyl affects cell communication, in Liver, Cell Line (PMID 23196670)
- 3,4,5,3',4'-pentachlorobiphenyl affects cell cycle, in Liver, Cell Line (PMID 23196670)
- 3,4,5,3',4'-pentachlorobiphenyl affects cell growth, in Liver, Cell Line (PMID 23196670)
- 3,4,5,3',4'-pentachlorobiphenyl affects cellular copper ion homeostasis, in Liver (PMID 26410179)
- 3,4,5,3',4'-pentachlorobiphenyl results in increased cellular response to organic cyclic compound, in Hepatocytes, Cell Line, Tumor (PMID 26022396)
- [3,4,5,3',4'-pentachlorobiphenyl results in increased cellular response to organic cyclic compound] which results in increased positive regulation of transcription from RNA polymerase II promoter involved in cellular response to chemical stimulus, in Hepatocytes, Cell Line, Tumor (PMID 26022396)
- 3,4,5,3',4'-pentachlorobiphenyl affects cellular zinc ion homeostasis, in Liver (PMID 26410179)
- 3,4,5,3',4'-pentachlorobiphenyl affects cholesterol metabolic process, in Serum (PMID 34848246)
- [3,4,5,3',4'-pentachlorobiphenyl affects cholesterol metabolic process] which results in decreased abundance of Cholesterol, in Serum (PMID 34848246)
- AHR protein affects the reaction [[3,4,5,3',4'-pentachlorobiphenyl affects cholesterol metabolic process] which results in decreased abundance of Cholesterol], in Serum (PMID 34848246)
- 3,4,5,3',4'-pentachlorobiphenyl affects contact inhibition, in Liver, Cell Line (PMID 23196670)
- 3,4,5,3',4'-pentachlorobiphenyl affects copper ion homeostasis, in Liver, Mitochondria, Liver (PMID 26660635)
- 3,4,5,3',4'-pentachlorobiphenyl results in decreased copper ion homeostasis, in Liver (PMID 26967026)
- [3,4,5,3',4'-pentachlorobiphenyl results in decreased copper ion homeostasis] which results in increased abundance of Copper, in Liver (PMID 26967026)
- 3,4,5,3',4'-pentachlorobiphenyl affects energy homeostasis, in Liver (PMID 29474705)
- 3,4,5,3',4'-pentachlorobiphenyl affects fatty acid metabolic process, in Serum (PMID 34848246)
- [3,4,5,3',4'-pentachlorobiphenyl affects fatty acid metabolic process] which results in decreased abundance of Fatty Acids, Nonesterified, in Serum (PMID 34848246)
- AHR protein affects the reaction [[3,4,5,3',4'-pentachlorobiphenyl affects fatty acid metabolic process] which results in decreased abundance of Fatty Acids, Nonesterified], in Serum (PMID 34848246)
- 3,4,5,3',4'-pentachlorobiphenyl results in decreased fused antrum stage, in Ovarian Follicle (PMID 34256052)
- AHR gene mutant form inhibits the reaction [3,4,5,3',4'-pentachlorobiphenyl results in decreased fused antrum stage], in Ovarian Follicle (PMID 34256052)
- 3,4,5,3',4'-pentachlorobiphenyl results in decreased gluconeogenesis, in Liver (PMID 29474705)
- 3,4,5,3',4'-pentachlorobiphenyl affects glucose homeostasis, in Serum (PMID 29474705)
- 3,4,5,3',4'-pentachlorobiphenyl affects glucose homeostasis, in Liver (PMID 29474705)
- 3,4,5,3',4'-pentachlorobiphenyl results in decreased glucose homeostasis, in Blood (PMID 27509375)
- [3,4,5,3',4'-pentachlorobiphenyl results in decreased glucose homeostasis] which results in decreased abundance of Blood Glucose, in Blood (PMID 27509375)
- 3,4,5,3',4'-pentachlorobiphenyl affects glycogen metabolic process, in Hepatocytes (PMID 34848246)
- [3,4,5,3',4'-pentachlorobiphenyl affects glycogen metabolic process] which results in decreased abundance of Glycogen, in Hepatocytes (PMID 34848246)
- AHR protein affects the reaction [[3,4,5,3',4'-pentachlorobiphenyl affects glycogen metabolic process] which results in decreased abundance of Glycogen], in Hepatocytes (PMID 34848246)
- 3,4,5,3',4'-pentachlorobiphenyl affects iron ion homeostasis, in Liver, Mitochondria, Liver (PMID 26660635)
- 3,4,5,3',4'-pentachlorobiphenyl results in increased lipid biosynthetic process, in Liver (PMID 26410179)
- 3,4,5,3',4'-pentachlorobiphenyl results in increased lipid catabolic process, in Serum (PMID 23644946)
- [Acetylcysteine co-treated with 3,4,5,3',4'-pentachlorobiphenyl] affects lipid catabolic process, in Liver (PMID 23644946)
- [Selenic Acid deficiency co-treated with 3,4,5,3',4'-pentachlorobiphenyl] results in increased lipid catabolic process, in Liver (PMID 23644946)
- Selenic Acid deficiency inhibits the reaction [3,4,5,3',4'-pentachlorobiphenyl results in increased lipid catabolic process], in Serum (PMID 23644946)
- Selenic Acid inhibits the reaction [3,4,5,3',4'-pentachlorobiphenyl results in increased lipid catabolic process], in Serum (PMID 23644946)
- 3,4,5,3',4'-pentachlorobiphenyl affects lipid metabolic process, in Liver, Cell Line (PMID 23196670)
- 3,4,5,3',4'-pentachlorobiphenyl results in increased liver development, in Liver (PMID 26660635)
- Manganese inhibits the reaction [3,4,5,3',4'-pentachlorobiphenyl results in increased liver development], in Liver (PMID 26660635)
- 3,4,5,3',4'-pentachlorobiphenyl results in decreased luteinization, in Corpus Luteum (PMID 34256052)
- AHR gene mutant form inhibits the reaction [3,4,5,3',4'-pentachlorobiphenyl results in decreased luteinization], in Corpus Luteum (PMID 34256052)
- 3,4,5,3',4'-pentachlorobiphenyl affects manganese ion homeostasis, in Liver (PMID 26660635)
- 3,4,5,3',4'-pentachlorobiphenyl results in decreased manganese ion homeostasis, in Liver (PMID 26967026)
- [3,4,5,3',4'-pentachlorobiphenyl results in decreased manganese ion homeostasis] which results in decreased abundance of Manganese, in Liver (PMID 26967026)
- 3,4,5,3',4'-pentachlorobiphenyl results in increased membrane lipid catabolic process, in Brain (PMID 10771135)
- 3,4,5,3',4'-pentachlorobiphenyl results in increased membrane lipid catabolic process, in Liver (PMID 10771135)
- [3,4,5,3',4'-pentachlorobiphenyl co-treated with 2,4,5,2',4',5'-hexachlorobiphenyl] results in increased mitochondrial DNA replication, in Lung, Mitochondria (PMID 33677009)
- 3,4,5,3',4'-pentachlorobiphenyl results in decreased multi-layer follicle stage, in Ovarian Follicle (PMID 34256052)
- AHR gene mutant form inhibits the reaction [3,4,5,3',4'-pentachlorobiphenyl results in decreased multi-layer follicle stage], in Ovarian Follicle (PMID 34256052)
- 3,4,5,3',4'-pentachlorobiphenyl results in increased necrotic cell death, in Hepatocytes (PMID 34848246)
- AHR protein affects the reaction [3,4,5,3',4'-pentachlorobiphenyl results in increased necrotic cell death], in Hepatocytes (PMID 34848246)
- 3,4,5,3',4'-pentachlorobiphenyl results in increased negative regulation of eating behavior (PMID 29474705)
- 3,4,5,3',4'-pentachlorobiphenyl results in increased negative regulation of estradiol secretion, in Serum (PMID 34256052)
- AHR gene mutant form inhibits the reaction [3,4,5,3',4'-pentachlorobiphenyl results in increased negative regulation of estradiol secretion], in Serum (PMID 34256052)
- 3,4,5,3',4'-pentachlorobiphenyl results in increased negative regulation of multicellular organism growth, in Body Regions (PMID 34256052)
- AHR gene mutant form inhibits the reaction [3,4,5,3',4'-pentachlorobiphenyl results in increased negative regulation of multicellular organism growth], in Body Regions (PMID 34256052)
- 3,4,5,3',4'-pentachlorobiphenyl results in increased negative regulation of organ growth, in Ovary (PMID 34256052)
- AHR gene mutant form inhibits the reaction [3,4,5,3',4'-pentachlorobiphenyl results in increased negative regulation of organ growth], in Ovary (PMID 34256052)
- 3,4,5,3',4'-pentachlorobiphenyl results in increased negative regulation of progesterone secretion, in Serum (PMID 34256052)
- AHR gene mutant form inhibits the reaction [3,4,5,3',4'-pentachlorobiphenyl results in increased negative regulation of progesterone secretion], in Serum (PMID 34256052)
- 2-methyl-2H-pyrazole-3-carboxylic acid (2-methyl-4-o-tolylazophenyl)amide inhibits the reaction [3,4,5,3',4'-pentachlorobiphenyl results in decreased osteoblast differentiation], in Femur, Bone Marrow, Mesenchymal Stem Cells, Cells, Cultured (PMID 31820026)
- 3,4,5,3',4'-pentachlorobiphenyl results in decreased osteoblast differentiation, in Femur, Bone Marrow, Mesenchymal Stem Cells, Cells, Cultured (PMID 31820026)
- 3,4,5,3',4'-pentachlorobiphenyl results in increased positive regulation of adiponectin secretion, in Liver (PMID 29474705)
- 3,4,5,3',4'-pentachlorobiphenyl results in increased positive regulation of reactive oxygen species biosynthetic process, in Liver (PMID 26967026)
- 3,4,5,3',4'-pentachlorobiphenyl results in increased reactive oxygen species biosynthetic process, in Liver (PMID 26410179)
- 3,4,5,3',4'-pentachlorobiphenyl affects regulation of fatty acid oxidation, in Liver (PMID 26396156)
- 3,4,5,3',4'-pentachlorobiphenyl affects regulation of gluconeogenesis, in Liver (PMID 26396156)
- [3,4,5,3',4'-pentachlorobiphenyl affects regulation of gluconeogenesis] which results in decreased abundance of Blood Glucose, in Liver (PMID 26396156)
- 3,4,5,3',4'-pentachlorobiphenyl affects regulation of glycogen catabolic process, in Liver (PMID 29474705)
- 3,4,5,3',4'-pentachlorobiphenyl results in decreased regulation of glycogen catabolic process, in Liver (PMID 27509375)
- 3,4,5,3',4'-pentachlorobiphenyl results in increased response to oxidative stress, in Brain (PMID 10771135)
- 3,4,5,3',4'-pentachlorobiphenyl results in increased response to oxidative stress, in Liver (PMID 10771135)
- [2,4,5,2',4',5'-hexachlorobiphenyl co-treated with 3,4,5,3',4'-pentachlorobiphenyl] affects telomere maintenance, in Liver (PMID 33022284)
- [2,4,5,2',4',5'-hexachlorobiphenyl co-treated with 3,4,5,3',4'-pentachlorobiphenyl] affects telomere maintenance, in Lung (PMID 33022284)
- 3,4,5,3',4'-pentachlorobiphenyl affects telomere maintenance, in Liver (PMID 33022284)
- 3,4,5,3',4'-pentachlorobiphenyl affects telomere maintenance, in Lung (PMID 33022284)
- 3,4,5,3',4'-pentachlorobiphenyl affects transforming growth factor beta receptor signaling pathway, in Liver, Cell Line (PMID 23196670)
- 3,4,5,3',4'-pentachlorobiphenyl results in increased triglyceride biosynthetic process, in Liver (PMID 26693162)
- 3,4,5,3',4'-pentachlorobiphenyl results in increased triglyceride biosynthetic process, in Plasma (PMID 26693162)
- 3,4,5,3',4'-pentachlorobiphenyl results in decreased uterine gland development, in Endometrium (PMID 34256052)
- AHR gene mutant form inhibits the reaction [3,4,5,3',4'-pentachlorobiphenyl results in decreased uterine gland development], in Endometrium (PMID 34256052)
- 3,4,5,3',4'-pentachlorobiphenyl affects Wnt signaling pathway, in Liver, Cell Line (PMID 23196670)
- 3,4,5,3',4'-pentachlorobiphenyl affects xenobiotic metabolic process, in Liver, Cell Line (PMID 23196670)
- 3,4,5,3',4'-pentachlorobiphenyl affects zinc ion homeostasis, in Liver, Mitochondria, Liver (PMID 26660635)
- 3,4,5,3',4'-pentachlorobiphenyl results in decreased zinc ion homeostasis, in Liver (PMID 26967026)
- [3,4,5,3',4'-pentachlorobiphenyl results in decreased zinc ion homeostasis] which results in decreased abundance of Zinc, in Liver (PMID 26967026)
